Organism: Homo sapiens
Source: CollecTRI
Content: signed transcription factor to target gene interactions collected from curated and text-mined resources

Repressed targets (1):
- AR (androgen receptor): TRRUST; PMID 21730289

Transcription factor: URI1 (URI1 prefoldin like chaperone)
